IGFBP4: pathway-derived functional interactions
Reactome functional interaction network. Organism: Homo sapiens.

IGFBP4 acts on and is acted on by [activation, catalysis, same complex, shared input] FAM20C.
IGFBP4 is acted on by [activation] FAM20A.
IGFBP4 is acted on by [catalysis] PAPPA, PAPPA2.
IGFBP4 is acted on by [expression control] ESR1.
IGFBP4 is functionally linked, without direction, to [same complex, shared input] FZD8, IGF1, IGF2, LRP6.
IGFBP4 is functionally linked, without direction, to [shared input] WNT3A.